DAG1
Type: protein
Organism: Homo sapiens
Identifier: Q14118
Protein name: Dystroglycan 1

Curated causal relations that act on it:
NRXN1 (Neurexin-1-beta) up-regulates the activity of DAG1 by binding.
  Evidence (PMID 22626542; Homo sapiens, brain): The DGC is potentially recruited to the postsynaptic membrane though a direct neurexin–dystroglycan interaction and an indirect interaction with NL2 via the synaptic scaffolding protein S-SCAM.

NRXN1 (Neurexin-1) up-regulates the activity of DAG1 by binding.
  Evidence (PMID 22626542; Homo sapiens, brain): The DGC is potentially recruited to the postsynaptic membrane though a direct neurexin–dystroglycan interaction and an indirect interaction with NL2 via the synaptic scaffolding protein S-SCAM.

NRXN2 (Neurexin-2-beta) up-regulates the activity of DAG1 by binding.
  Evidence (PMID 22626542; Homo sapiens): The DGC is potentially recruited to the postsynaptic membrane though a direct neurexin–dystroglycan interaction and an indirect interaction with NL2 via the synaptic scaffolding protein S-SCAM.

NRXN2 (Neurexin-2) up-regulates the activity of DAG1 by binding.
  Evidence (PMID 22626542; Homo sapiens, brain): The DGC is potentially recruited to the postsynaptic membrane though a direct neurexin–dystroglycan interaction and an indirect interaction with NL2 via the synaptic scaffolding protein S-SCAM.

NRXN3 (Neurexin-3) up-regulates the activity of DAG1 by binding.
  Evidence (PMID 22626542; Homo sapiens): The DGC is potentially recruited to the postsynaptic membrane though a direct neurexin–dystroglycan interaction and an indirect interaction with NL2 via the synaptic scaffolding protein S-SCAM.

NRXN3 (Neurexin-3-beta) up-regulates the activity of DAG1 by binding.
  Evidence (PMID 22626542; Homo sapiens, brain): The DGC is potentially recruited to the postsynaptic membrane though a direct neurexin–dystroglycan interaction and an indirect interaction with NL2 via the synaptic scaffolding protein S-SCAM.

Fukutin-FKRP-TMEM5 multienzyme complex (complex: FKTN, FKRP, RXYLT1) up-regulates the activity of DAG1 by glycosylation.
  Evidence (PMID 29477842; Homo sapiens): Our data showed for the first time that endogenous fukutin and FKRP enzyme activities coexist with TMEM5 enzyme activity, and suggest the possibility that formation of this enzyme complex may contribute to specific and prompt biosynthesis of glycans that are required for dystroglycan function.

POMT (complex: POMT2, POMT1) up-regulates the activity of DAG1 by glycosylation.
  Evidence (PMID 14699049; Homo sapiens, HEK-293 cell): we showed that coexpression of both POMT1 and POMT2 (another gene homologous to yeast protein O-mannosyltransferases) was necessary for the enzyme activity, but expression of either POMT1 or POMT2 alone was insufficient. The requirement of an active enzyme complex of POMT1 and POMT2 suggests that the regulation of protein O-mannosylation is complex. Further, protein O-mannosylation appears to be required for normal structure and function of α-dystroglycan in muscle and brain.

ANK3 (Ankyrin-3) up-regulates the quantity of DAG1 by relocalization.
  Evidence (PMID 19109891; Mus musculus, skeletal muscle): We present evidence for an ankyrin-based mechanism for sarcolemmal localization of dystrophin and beta-DG. Ankyrin-B thus is an adaptor required for sarcolemmal localization of dystrophin, as well as dynactin-4.

SRC (Proto-oncogene tyrosine-protein kinase Src) down-regulates DAG1 by phosphorylation at Tyr892 (PYRSPPPyVPP).
  Evidence (PMID 12795607; Homo sapiens, muscle, skeletal muscle): Tyrosine 892 is now thought to be the principal site for recognition by the c-src tyrosine kinase;. We show that upon tyrosine phosphorylation, beta-dystroglycan undergoes a profound change in its sub-cellular localization (e.g., from the plasma membrane to an internal membrane compartment). One possibility is that the net negative charge at position 892 causes the redistribution of beta-dystroglycan to this intracellular vesicular location